# large subunit ribosomal protein L3e
KEGG ortholog K02925
Symbol: RP-L3e, RPL3

## Pathways
* Ribosome (map03010)
* Coronavirus disease - COVID-19 (map05171)

## Diseases
* Dilated cardiomyopathy (H00294)

## Functional classification
* KEGG Orthology (KO) > Brite Hierarchies > Protein families: genetic information processing > Ribosome
* Ribosome > Ribosomal proteins > Eukaryotes > Large subunit
* Ribosomal proteins [br01610.html] > Ribosomal proteins in prokaryotes and eukaryotes

## Genes in model organisms
* Homo sapiens (human): RPL3, RPL3L
* Mus musculus (house mouse): Rpl3, Gm12816, Rpl3l
* Drosophila melanogaster (fruit fly): RpL3
* Caenorhabditis elegans (nematode): rpl-3
* Saccharomyces cerevisiae (budding yeast): RPL3
* Arabidopsis thaliana (thale cress): RP1, RPL3B
* Rattus norvegicus (rat): Rpl3l, Rpl3
* Danio rerio (zebrafish): rpl3
* Schizosaccharomyces pombe (fission yeast): rpl301, rpl302
* Oryza sativa japonica (Japanese rice): 4349878, RPL3

## Cross-references
* COG: COG0087
* GO: 0022625

## References
* Rosado IV et al. Functional analysis of Saccharomyces cerevisiae ribosomal protein Rpl3p in ribosome synthesis. Nucleic Acids Res 35:4203-13 (2007) doi:10.1093/nar/gkm388
